Molybdopterin biosynthesis in Ogataea parapolymorpha (strain ATCC 26012 / BCRC 20466 / JCM 22074 / NRRL Y-7560 / DL-1) (Yeast) (Hansenula polymorpha)

Class: Cofactor biosynthesis

Member: GTP 3',8-cyclase, gene CNX1, UniProt W1Q7S6, EC 4.1.99.22
  GTP + AH2 + S-adenosyl-L-methionine = (8S)-3',8-cyclo-7,8-dihydroguanosine 5'-triphosphate + 5'-deoxyadenosine + L-methionine + A + H(+) [RHEA:49576]
  Cofactors: [4Fe-4S] cluster
  Location: Mitochondrion matrix
  Evidence for the pathway: experimental (PMID:33617956)
Member: Cyclic pyranopterin monophosphate synthase, gene CNX2, UniProt W1Q703, EC 4.6.1.17
  (8S)-3',8-cyclo-7,8-dihydroguanosine 5'-triphosphate = cyclic pyranopterin phosphate + diphosphate [RHEA:49580]
  Location: Mitochondrion matrix
  Function: Catalyzes the conversion of (8S)-3',8-cyclo-7,8-dihydroguanosine 5'-triphosphate to cyclic pyranopterin monophosphate (cPMP) (By similarity). Involved in the biosynthesis of the Mo-molybdopterin cofactor, essential for the catalytic activity of some enzymes; the cofactor consists of a mononuclear molybdenum (Mo) ion coordinated by one or two molybdopterin ligands (PubMed:33617956). Required for growth on nitrate as a sole nitrogen source (PubMed:33617956).
  Evidence for the pathway: experimental (PMID:33617956)
Member: Gephyrin, gene CNX3, UniProt W1QDJ3, EC 2.7.7.75, 2.10.1.1
  molybdopterin + ATP + H(+) => adenylyl-molybdopterin + diphosphate [RHEA:31331]
  adenylyl-molybdopterin + molybdate => Mo-molybdopterin + AMP + H(+) [RHEA:35047]
  Cofactors: Mg(2+)
  Evidence for the pathway: experimental (PMID:33617956)
Member: Molybdopterin synthase sulfur carrier subunit, gene CNX5, UniProt W1QB31
  Location: Cytoplasm, cytosol
  Function: Acts as a sulfur carrier required for molybdopterin biosynthesis. Component of the molybdopterin synthase complex that catalyzes the conversion of precursor Z into molybdopterin by mediating the incorporation of 2 sulfur atoms into precursor Z to generate a dithiolene group. In the complex, serves as sulfur donor by being thiocarboxylated (-COSH) at its C-terminus by UBA4. After interaction with MOCS2B, the sulfur is then transferred to precursor Z to form molybdopterin (By similarity). Required for growth on nitrate as a sole nitrogen source (PubMed:33617956).
  Evidence for the pathway: experimental (PMID:33617956)
Member: Molybdopterin synthase catalytic subunit, gene CNX6, UniProt W1QGQ0, EC 2.8.1.12
  2 [molybdopterin-synthase sulfur-carrier protein]-C-terminal-Gly-aminoethanethioate + cyclic pyranopterin phosphate + H2O = molybdopterin + 2 [molybdopterin-synthase sulfur-carrier protein]-C-terminal Gly-Gly + 2 H(+) [RHEA:26333]
  Location: Cytoplasm, cytosol
  Function: Catalytic subunit of the molybdopterin synthase complex, a complex that catalyzes the conversion of precursor Z into molybdopterin. Acts by mediating the incorporation of 2 sulfur atoms from thiocarboxylated MOCS2A into precursor Z to generate a dithiolene group (By similarity). Required for growth on nitrate as a sole nitrogen source (PubMed:33617956).
  Evidence for the pathway: experimental (PMID:33617956)
Member: Cysteine desulfurase, gene NFS1, UniProt W1QJK0, EC 2.8.1.7
  (sulfur carrier)-H + L-cysteine = (sulfur carrier)-SH + L-alanine [RHEA:43892]
  Cofactors: pyridoxal 5'-phosphate
  Location: Mitochondrion. Nucleus
  Evidence for the pathway: experimental (PMID:33617956)
Member: Adenylyltransferase and sulfurtransferase uba4, gene UBA4, UniProt W1QET1, EC 2.7.7.80, 2.8.1.11
  [molybdopterin-synthase sulfur-carrier protein]-C-terminal Gly-Gly + ATP + H(+) = [molybdopterin-synthase sulfur-carrier protein]-C-terminal Gly-Gly-AMP + diphosphate [RHEA:43616]
  [molybdopterin-synthase sulfur-carrier protein]-C-terminal Gly-Gly-AMP + S-sulfanyl-L-cysteinyl-[cysteine desulfurase] + AH2 = [molybdopterin-synthase sulfur-carrier protein]-C-terminal-Gly-aminoethanethioate + L-cysteinyl-[cysteine desulfurase] + A + AMP + 2 H(+) [RHEA:48612]
  Cofactors: Zn(2+)
  Location: Cytoplasm, cytosol
  Function: Plays a central role in 2-thiolation of mcm(5)S(2)U at tRNA wobble positions of cytosolic tRNA(Lys), tRNA(Glu) and tRNA(Gln) (By similarity). Also essential during biosynthesis of the molybdenum cofactor (PubMed:33617956). Acts by mediating the C-terminal thiocarboxylation of sulfur carriers URM1 and CNX5/MOCS2A. Its N-terminus first activates urm1 and mocs2a as acyl-adenylates (-COAMP), then the persulfide sulfur on the catalytic cysteine is transferred to URM1 and CNX5/MOCS2A to form thiocarboxylation (-COSH) of their C-terminus. The reaction probably involves hydrogen sulfide that is generated from the persulfide intermediate and that acts as a nucleophile towards URM1 and CNX5/MOCS2A. Subsequently, a transient disulfide bond is formed. Does not use thiosulfate as sulfur donor; NFS1 probably acting as a sulfur donor for thiocarboxylation reactions (By similarity). Required for growth on nitrate as a sole nitrogen source (PubMed:33617956).
  Evidence for the pathway: experimental (PMID:33617956)
